N-chloromethyl-brucine
Type: synthetic organic

Targets:
- M1 receptor [CHRM1] (allosteric modulator, negative; pKd 4.1; human; PMID 9495826)
- M2 receptor [CHRM2] (allosteric modulator, negative; pKd 4.6; human; PMID 9495826)
- M2 receptor [CHRM2] (allosteric modulator, positive; pKd 4.6; human; PMID 9495826)
- M3 receptor [CHRM3] (allosteric modulator, positive; pKd 3.3; human; PMID 9495826)
- M4 receptor [CHRM4] (allosteric modulator, neutral; pKd 4.4; human; PMID 9495826)
- M5 receptor [CHRM5] (allosteric modulator, negative; pKd 4.4; human; PMID 9495826)